Pathway figure: Unifying Views of Autism Spectrum Disorders: A Consideration of Autoregulatory Feedback Loops
Paper: Unifying Views of Autism Spectrum Disorders: A Consideration of Autoregulatory Feedback Loops. Caitlin Mullins, et al. Neuron. ;89(6):1131-1156. PMC5757244, F3
Automatic matches of the figure's words to Homo sapiens gene names (unchecked): WNT2, LRP6, LRP5, HGF, CDH8, FZD9, CTNNB1, GSK3B, DISC1, APC, TSC1, DOCK4, BCL9, LEF1, EN2
Automatic matches of the figure's words to Mus musculus gene names (unchecked): Wnt2, Lrp6, Lrp5, Hgf, Cdh8, Fzd9, Ctnnb1, Gsk3b, Disc1, Apc, Tsc1, Dock4, Bcl9, Lef1, En2

Caption: Hepatocyte growth factor (HGF) activation of the MET receptor tyrosine kinase releases β-catenin (CTNNB1) from surface cadherin molecules. β-catenin in the cytoplasm is bound by proteins that make up a destruction complex (DC). The DC marks β-catenin for proteasomal degradation. Wnt2 signaling via binding with a Frizzled receptor (FZD9) and its co-receptor LRP5/6 activates dishevelled (DVL), which saves β-catenin from degradation by inhibiting the DC. When DVL is active, β-catenin enters the nucleus, where it activates gene transcription by binding with the TCF/LEF1 family of transcription factors. Gene names are shown in bold if associated with ASD and present in (utilizing the same color-coding scheme). The icon, simplified from , highlights the specific modules directly involved in the pathway illustrated by this figure (and utilized in the same manner for and ).
